Module: Pyrimidine deoxyribonucleotide biosynthesis, UDP => dTTP
KEGG module M00938
Class: Pathway modules > Nucleotide metabolism > Pyrimidine metabolism

Reaction steps:
1. UDP => dUDP. dUDP + Thioredoxin disulfide + H2O <=> Thioredoxin + UDP (R02018, EC 1.17.4.1); catalysed by ribonucleoside-diphosphate reductase alpha chain (nrdA, nrdE, K00525), ribonucleoside-diphosphate reductase beta chain (nrdB, nrdF, K00526), ribonucleoside-diphosphate reductase subunit M1 (RRM1, K10807), ribonucleoside-diphosphate reductase subunit M2 (RRM2, K10808). Genes: human RRM1, RRM2B, RRM2; budding yeast RNR1, RNR3, RNR4, RNR2; Arabidopsis RNR1, RNR2A, TSO2; E. coli nrdA, nrdE, nrdB, nrdF.
2. dUDP => dUTP. ATP + dUDP <=> ADP + dUTP (R02331, EC 2.7.4.6); catalysed by nucleoside-diphosphate kinase (ndk, NME, K00940), adenylate/nucleoside-diphosphate kinase (AK9, K18533). Genes: human NME6, NME7, NME1, NME2, NME3, NME4, NME1-NME2, NME5, AK9; budding yeast YNK1; Arabidopsis NDPK1, NDPK3, AT4G23900, NDPK2; E. coli ndk.
3. dUTP => dUMP. dUTP + H2O <=> dUMP + Diphosphate (R02100, EC 3.6.1.23, 3.6.1.-); catalysed by dUTP diphosphatase (dut, DUT, K01520). Genes: human DUT; budding yeast DUT1; Arabidopsis DUT1; E. coli dut.
4. dUMP => dTMP. dUMP + 5,10-Methylenetetrahydrofolate <=> Dihydrofolate + dTMP (R02101, EC 2.1.1.45); catalysed by thymidylate synthase (thyA, TYMS, K00560), dihydrofolate reductase / thymidylate synthase (DHFR-TS, K13998). Genes: human TYMS; budding yeast CDC21; Arabidopsis THY-1, AT2G21550, THY-2; E. coli thyA. Alternatively: 5,10-Methylenetetrahydrofolate + dUMP + NADPH + H+ <=> Tetrahydrofolate + dTMP + NADP+ (R06613, EC 2.1.1.148); catalysed by thymidylate synthase (FAD) (thyX, thy1, K03465).
5. dTMP => dTDP. ATP + dTMP <=> ADP + dTDP (R02094, EC 2.7.4.12, 2.7.4.9); catalysed by dTMP kinase (tmk, DTYMK, K00943). Genes: human DTYMK; budding yeast CDC8; Arabidopsis ZEU1; E. coli tmk.
6. dTDP => dTTP. ATP + dTDP <=> ADP + dTTP (R02093, EC 2.7.4.6); catalysed by nucleoside-diphosphate kinase (ndk, NME, K00940), adenylate/nucleoside-diphosphate kinase (AK9, K18533). Genes: human NME6, NME7, NME1, NME2, NME3, NME4, NME1-NME2, NME5, AK9; budding yeast YNK1; Arabidopsis NDPK1, NDPK3, AT4G23900, NDPK2; E. coli ndk.

Required orthologs, block by block:
1. [complex of ribonucleoside-diphosphate reductase alpha chain (nrdA, nrdE, K00525) + ribonucleoside-diphosphate reductase beta chain (nrdB, nrdF, K00526)] or [complex of ribonucleoside-diphosphate reductase subunit M1 (RRM1, K10807) + ribonucleoside-diphosphate reductase subunit M2 (RRM2, K10808)]
2. nucleoside-diphosphate kinase (ndk, NME, K00940) or adenylate/nucleoside-diphosphate kinase (AK9, K18533)
3. dUTP diphosphatase (dut, DUT, K01520)
4. thymidylate synthase (thyA, TYMS, K00560) or dihydrofolate reductase / thymidylate synthase (DHFR-TS, K13998) or thymidylate synthase (FAD) (thyX, thy1, K03465)
5. dTMP kinase (tmk, DTYMK, K00943)

Logical definition:
(K00525+K00526,K10807+K10808) (K00940,K18533) K01520 (K00560,K13998,K03465) K00943

Organisms with the complete set:
- 6260 genomes: Bacteria 5116, Animals 694, Plants 174, Fungi 153, Archaea 72, Protists 51
- Including Homo sapiens (human), Mus musculus (house mouse), Drosophila melanogaster (fruit fly), Saccharomyces cerevisiae (budding yeast), Arabidopsis thaliana (thale cress), Escherichia coli K-12 MG1655, Bacillus subtilis subsp. subtilis 168

Pathways:
- Pyrimidine metabolism (map00240)
- Metabolic pathways (map01100)
- Nucleotide metabolism (map01232)

References:
- Okesli A et al. Human pyrimidine nucleotide biosynthesis as a target for antiviral chemotherapy. Curr Opin Biotechnol 48:127-134 (2017) doi:10.1016/j.copbio.2017.03.010
